Relations of Homo sapiens ERICD in Comparative Toxicogenomics Database, through Pathway Commons

ERICD is affected by S-(1,2-dichlorovinyl)-L-cysteine [PMID 35811015]; aristolochic acid A [PMID 33212167]; lipopolysaccharide [PMID 35811015].